Organism: Homo sapiens
Source: CORUM
Cell line: in vitro
Purification: biophysical
Reference: PMID 7499195

Subunits (3):
- SCNN1G (sodium channel epithelial 1 subunit gamma): Amiloride-sensitive sodium channel subunit gamma
- SCNN1A (sodium channel epithelial 1 subunit alpha): Amiloride-sensitive sodium channel subunit alpha
- SCNN1B (sodium channel epithelial 1 subunit beta): Amiloride-sensitive sodium channel subunit beta

Complex: SCNN1A-SCNN1B-SCNN1G complex
Amiloride-sensitive sodium channels (ASCs) are Na+-permeable non-voltage-sensitive ion channels inhibited by the diuretic amiloride. They are abundant and well characterized in epithelial tissues such as kidney, colon, and lung where they control the rate and extent of Na+ reabsorption under the regulation of steroid hormones. The same ASCs also seem to play an important role in taste perception. Different mammalian forms of ASCs with different biophysical (conductances, selectivity) and pharmacological properties (sensitivity to amiloride and derivatives have been characterized recently in thyroid, smooth muscle, and vascular endothelial cells from brain. In addition, amiloride-blockable nonselective ion channels are also important for mechanotransduction.
Functions: sodium ion transport
Drugs: Amiloride inhibits activity of SCNN1A-SCNN1B-SCNN1G complex (PMID: 16423824).
